Cloroperone hydrochloride (USAN)
KEGG drug D02651

Properties:
- Formula: C22H23ClFNO2. HCl
- Exact mass: 423.1168
- Mol weight: 424.33

Efficacy:
- Antipsychotic

Class:
- Neuropsychiatric agent
- DG03200  Antipsychotic agent
- DG01940  Butyrophenone derivative

Classification:
- Drug groups > Neuropsychiatric agent > DG03200  Antipsychotic agent > DG01940  Butyrophenone derivative

Comment:
- Butyrophenone derivative

Cross-references:
- CAS: 55695-56-2
- PubChem: 17396821
- LigandBox: D02651
- NIKKAJI: J395.794B
